Target-derived neurotrophins activate an ERK5/MEF2 transcriptional program to promote survival
A Retrograde Neuronal Survival Response: Target-Derived Neurotrophins Regulate MEF2D and bcl-w. Maria F. Pazyra-Murphy, et al. J Neurosci. 2009 May 20;29(20):6700-6709. PMC2709981, F7

Target-derived neurotrophins activate an ERK5/MEF2 transcriptional program to promote survival. A, Neurotrophin binding and Trk activation results in endocytosis of the activated receptor complex. B, The signaling endosome, including downstream messengers, is retrogradely transported by microtubule-dependent dynein motors. C, On reaching the cell body, phosphorylated ERK5 translocates to the nucleus. D, MEF2D is phosphorylated and activated in response to a retrograde ERK5 signal. E, Activated MEF2D initiates transcription of bcl-w, mef2d, and other retrograde response genes (RRGs) to promote survival mediated by target-derived neurotrophins. F, In the case of cell body neurotrophin stimulation, both ERK5 and ERK1/2 are activated; however, expression of bcl-w, mef2d, and other retrograde response genes are not induced. One possible mechanism is through suppression of ERK5 by the ERK1/2 pathway.

Text mining of the figure suggests these Homo sapiens genes: MAPK7, MAPK1, MEF2D, MAPK3, BCL2L2
